Organism: Caulobacter vibrioides (strain ATCC 19089 / CIP 103742 / CB 15) (Caulobacter crescentus)

Sub-pathway: D-ribose 5-phosphate from D-ribulose 5-phosphate (non-oxidative stage)
Step 1 of 1: Ribose-5-phosphate isomerase A, gene rpiA (CC_2303), UniProt Q9A5Z4, EC 5.3.1.6
  aldehydo-D-ribose 5-phosphate = D-ribulose 5-phosphate [RHEA:14657]
  Evidence for the pathway: by sequence model

Sub-pathway: D-glyceraldehyde 3-phosphate and beta-D-fructose 6-phosphate from D-ribose 5-phosphate and D-xylulose 5-phosphate (non-oxidative stage)
Step 2 of 3: Transaldolase, gene tal (CC_3614), UniProt Q9A2F1, EC 2.2.1.2
  D-sedoheptulose 7-phosphate + D-glyceraldehyde 3-phosphate = D-erythrose 4-phosphate + beta-D-fructose 6-phosphate [RHEA:17053]
  Location: Cytoplasm
  Function: Transaldolase involved in the non-oxidative phase in the pentose phosphate pathway. Catalyzes the reversible conversion of sedoheptulose-7-phosphate and D-glyceraldehyde 3-phosphate into erythrose-4-phosphate and beta-D-fructose 6-phosphate. Transaldolase is important for the balance of metabolites in the pentose-phosphate pathway.
  Evidence for the pathway: by sequence model

Sub-pathway: D-ribulose 5-phosphate from D-glucose 6-phosphate (oxidative stage)
Step 2 of 3: 6-phosphogluconolactonase, gene pgl (CC_2056), UniProt Q9A6N1, EC 3.1.1.31
  6-phospho-D-glucono-1,5-lactone + H2O = 6-phospho-D-gluconate + H(+) [RHEA:12556]

Pathway: pentose phosphate pathway (carbohydrate degradation) in Caulobacter vibrioides (strain ATCC 19089 / CIP 103742 / CB 15) (Caulobacter crescentus).
